EC 1.1.1.34: hydroxymethylglutaryl-CoA reductase (NADPH) (BRENDA) (part 6 of 9)

Protein in Lithospermum erythrorhizon: studied in [Campos 2014]
Natural substrates and products in Lithospermum erythrorhizon: (R)-mevalonate + CoA + 2 NADP+ <=> (S)-3-hydroxy-3-methylglutaryl-CoA + 2 NADPH + 2 H+ [Campos 2014]; (S)-3-hydroxy-3-methylglutaryl-CoA + 2 NADPH + 2 H+ <=> (R)-mevalonate + CoA + 2 NADP+ [Campos 2014]
Substrates and products in Lithospermum erythrorhizon: assay method development: the eukaryotic enzyme HMGR catalyzes the stereospecific NADPH-dependent reductive deacylation of (3S)-HMG-CoA to (3R)-mevalonic acid. The HMGR assay reaction product is subsequently converted to mevalonolactone by heating in acid medium. The heat treatment also hydrolyses (S)-3-hydroxy-3-methylglutaryl-CoA to free hydroxy-3-methylglutaric acid and CoASH, analysis by TLC [Campos 2014]
Cofactors in Lithospermum erythrorhizon: NADP+ [Campos 2014]; NADPH [Campos 2014]
Metals and ions in Lithospermum erythrorhizon: Ca2+ (activates) [Campos 2014]
Activators (+) in Lithospermum erythrorhizon: DTT [Campos 2014]
Function in Lithospermum erythrorhizon: evolution (not only the sequence of the catalytic domain of enzyme HMGR but also its quaternary structure is conserved in high eukaryotes. HMGR is encoded by a multigene family) [Campos 2014]; metabolism (HMG-CoA reductase (HMGR) catalyzes the first committed step of the mevalonate pathway for isoprenoid biosynthesis, consisting in the NADPH-mediated reductive deacylation of HMG-CoA to mevalonic acid. The enzyme exerts a key regulatory role on the flux of the mevalonate pathway in all eukaryotes) [Campos 2014]; physiological function (in plants, the enzyme is critical not only for normal growth and development but also for the adaptation to diverse challenging conditions. Plant HMGR is controlled at transcriptional and posttranslational levels in response to many developmental and environmental signals such as phytohormones, calcium, calmodulin, light, wounding, elicitor treatment, and pathogen attack. Protein degradation, inhibition, or activation by calcium, and phosphorylation at a conserved site of the catalytic domain are mechanisms by which plant HMGR is posttranslationally modulated) [Campos 2014]
Localisation in Lithospermum erythrorhizon: endoplasmic reticulum membrane [Campos 2014]
Source tissue in Lithospermum erythrorhizon: cell culture [Campos 2014]; hairy root [Campos 2014]
Post-translational modification in Lithospermum erythrorhizon: protein degradation, inhibition, or activation by calcium, and phosphorylation at a conserved site of the catalytic domain are mechanisms by which plant enzyme HMGR is posttranslationally modulated [Campos 2014]; phosphoprotein (phosphorylation at a conserved site of the catalytic domain of enzyme HMGR) [Campos 2014]
Subunits in Lithospermum erythrorhizon: x * 63000-70000 [Campos 2014]
pH optimum in Lithospermum erythrorhizon: 7.2 (assay at) [Campos 2014]
Temperature optimum in Lithospermum erythrorhizon: 37 °C (assay at) [Campos 2014]
Oxidation stability in Lithospermum erythrorhizon: the catalytic activity of plant HMGR depends on free thiol groups and a reducing agent is used to protect their reduced state. DTT is better than 2-mercaptoethanol or glutathione for this purpose [Campos 2014]
Names used in Lithospermum erythrorhizon: 3-hydroxy-3-methylglutaryl CoA reductase [Campos 2014]; HMGR [Campos 2014]

Protein in Persea americana: studied in [Campos 2014]
Natural substrates and products in Persea americana: (R)-mevalonate + CoA + 2 NADP+ <=> (S)-3-hydroxy-3-methylglutaryl-CoA + 2 NADPH + 2 H+ [Campos 2014]; (S)-3-hydroxy-3-methylglutaryl-CoA + 2 NADPH + 2 H+ <=> (R)-mevalonate + CoA + 2 NADP+ [Campos 2014]
Substrates and products in Persea americana: assay method development: the eukaryotic enzyme HMGR catalyzes the stereospecific NADPH-dependent reductive deacylation of (3S)-HMG-CoA to (3R)-mevalonic acid. The HMGR assay reaction product is subsequently converted to mevalonolactone by heating in acid medium. The heat treatment also hydrolyses (S)-3-hydroxy-3-methylglutaryl-CoA to free hydroxy-3-methylglutaric acid and CoASH, analysis by TLC [Campos 2014]
Cofactors in Persea americana: NADP+ [Campos 2014]; NADPH [Campos 2014]
Metals and ions in Persea americana: Ca2+ (activates) [Campos 2014]
Activators (+) in Persea americana: DTT [Campos 2014]
Function in Persea americana: evolution (not only the sequence of the catalytic domain of enzyme HMGR but also its quaternary structure is conserved in high eukaryotes. HMGR is encoded by a multigene family) [Campos 2014]; metabolism (HMG-CoA reductase (HMGR) catalyzes the first committed step of the mevalonate pathway for isoprenoid biosynthesis, consisting in the NADPH-mediated reductive deacylation of HMG-CoA to mevalonic acid. The enzyme exerts a key regulatory role on the flux of the mevalonate pathway in all eukaryotes) [Campos 2014]; physiological function (in plants, the enzyme is critical not only for normal growth and development but also for the adaptation to diverse challenging conditions. Plant HMGR is controlled at transcriptional and posttranslational levels in response to many developmental and environmental signals such as phytohormones, calcium, calmodulin, light, wounding, elicitor treatment, and pathogen attack. Protein degradation, inhibition, or activation by calcium, and phosphorylation at a conserved site of the catalytic domain are mechanisms by which plant HMGR is posttranslationally modulated) [Campos 2014]
Localisation in Persea americana: endoplasmic reticulum membrane [Campos 2014]
Source tissue in Persea americana: mesocarp [Campos 2014]; seed [Campos 2014]
Post-translational modification in Persea americana: protein degradation, inhibition, or activation by calcium, and phosphorylation at a conserved site of the catalytic domain are mechanisms by which plant enzyme HMGR is posttranslationally modulated [Campos 2014]; phosphoprotein (phosphorylation at a conserved site of the catalytic domain of enzyme HMGR) [Campos 2014]
Subunits in Persea americana: x * 63000-70000 [Campos 2014]
pH optimum in Persea americana: 7.2 (assay at) [Campos 2014]
Temperature optimum in Persea americana: 37 °C (assay at) [Campos 2014]
Oxidation stability in Persea americana: the catalytic activity of plant HMGR depends on free thiol groups and a reducing agent is used to protect their reduced state. DTT is better than 2-mercaptoethanol or glutathione for this purpose [Campos 2014]
Names used in Persea americana: 3-hydroxy-3-methylglutaryl CoA reductase [Campos 2014]; HMGR [Campos 2014]

Protein in Solanum lycopersicum: studied in [Campos 2014]
Natural substrates and products in Solanum lycopersicum: (R)-mevalonate + CoA + 2 NADP+ <=> (S)-3-hydroxy-3-methylglutaryl-CoA + 2 NADPH + 2 H+ [Campos 2014]; (S)-3-hydroxy-3-methylglutaryl-CoA + 2 NADPH + 2 H+ <=> (R)-mevalonate + CoA + 2 NADP+ [Campos 2014]
Substrates and products in Solanum lycopersicum: assay method development: the eukaryotic enzyme HMGR catalyzes the stereospecific NADPH-dependent reductive deacylation of (3S)-HMG-CoA to (3R)-mevalonic acid. The HMGR assay reaction product is subsequently converted to mevalonolactone by heating in acid medium. The heat treatment also hydrolyses (S)-3-hydroxy-3-methylglutaryl-CoA to free hydroxy-3-methylglutaric acid and CoASH, analysis by TLC [Campos 2014]
Cofactors in Solanum lycopersicum: NADP+ [Campos 2014]; NADPH [Campos 2014]
Metals and ions in Solanum lycopersicum: Ca2+ (activates) [Campos 2014]
Activators (+) in Solanum lycopersicum: DTT [Campos 2014]
Function in Solanum lycopersicum: evolution (not only the sequence of the catalytic domain of enzyme HMGR but also its quaternary structure is conserved in high eukaryotes. HMGR is encoded by a multigene family) [Campos 2014]; metabolism (HMG-CoA reductase (HMGR) catalyzes the first committed step of the mevalonate pathway for isoprenoid biosynthesis, consisting in the NADPH-mediated reductive deacylation of HMG-CoA to mevalonic acid. The enzyme exerts a key regulatory role on the flux of the mevalonate pathway in all eukaryotes) [Campos 2014]; physiological function (in plants, the enzyme is critical not only for normal growth and development but also for the adaptation to diverse challenging conditions. Plant HMGR is controlled at transcriptional and posttranslational levels in response to many developmental and environmental signals such as phytohormones, calcium, calmodulin, light, wounding, elicitor treatment, and pathogen attack. Protein degradation, inhibition, or activation by calcium, and phosphorylation at a conserved site of the catalytic domain are mechanisms by which plant HMGR is posttranslationally modulated) [Campos 2014]
Localisation in Solanum lycopersicum: endoplasmic reticulum membrane [Campos 2014]
Source tissue in Solanum lycopersicum: fruit [Campos 2014]; leaf [Campos 2014]
Post-translational modification in Solanum lycopersicum: protein degradation, inhibition, or activation by calcium, and phosphorylation at a conserved site of the catalytic domain are mechanisms by which plant enzyme HMGR is posttranslationally modulated [Campos 2014]; phosphoprotein (phosphorylation at a conserved site of the catalytic domain of enzyme HMGR) [Campos 2014]
Subunits in Solanum lycopersicum: x * 63000-70000 [Campos 2014]
pH optimum in Solanum lycopersicum: 7.2 (assay at) [Campos 2014]
Temperature optimum in Solanum lycopersicum: 37 °C (assay at) [Campos 2014]
Oxidation stability in Solanum lycopersicum: the catalytic activity of plant HMGR depends on free thiol groups and a reducing agent is used to protect their reduced state. DTT is better than 2-mercaptoethanol or glutathione for this purpose [Campos 2014]
Names used in Solanum lycopersicum: 3-hydroxy-3-methylglutaryl CoA reductase [Campos 2014]; HMGR [Campos 2014]

Protein in Arachis hypogaea / Sinapis alba: studied in [Campos 2014]
Natural substrates and products in Arachis hypogaea / Sinapis alba: (R)-mevalonate + CoA + 2 NADP+ <=> (S)-3-hydroxy-3-methylglutaryl-CoA + 2 NADPH + 2 H+ [Campos 2014]; (S)-3-hydroxy-3-methylglutaryl-CoA + 2 NADPH + 2 H+ <=> (R)-mevalonate + CoA + 2 NADP+ [Campos 2014]
Substrates and products in Arachis hypogaea / Sinapis alba: assay method development: the eukaryotic enzyme HMGR catalyzes the stereospecific NADPH-dependent reductive deacylation of (3S)-HMG-CoA to (3R)-mevalonic acid. The HMGR assay reaction product is subsequently converted to mevalonolactone by heating in acid medium. The heat treatment also hydrolyses (S)-3-hydroxy-3-methylglutaryl-CoA to free hydroxy-3-methylglutaric acid and CoASH, analysis by TLC [Campos 2014]
Cofactors in Arachis hypogaea / Sinapis alba: NADP+ [Campos 2014]; NADPH [Campos 2014]
Metals and ions in Arachis hypogaea / Sinapis alba: Ca2+ (activates) [Campos 2014]
Activators (+) in Arachis hypogaea / Sinapis alba: DTT [Campos 2014]
Function in Arachis hypogaea / Sinapis alba: evolution (not only the sequence of the catalytic domain of enzyme HMGR but also its quaternary structure is conserved in high eukaryotes. HMGR is encoded by a multigene family) [Campos 2014]; metabolism (HMG-CoA reductase (HMGR) catalyzes the first committed step of the mevalonate pathway for isoprenoid biosynthesis, consisting in the NADPH-mediated reductive deacylation of HMG-CoA to mevalonic acid. The enzyme exerts a key regulatory role on the flux of the mevalonate pathway in all eukaryotes) [Campos 2014]; physiological function (in plants, the enzyme is critical not only for normal growth and development but also for the adaptation to diverse challenging conditions. Plant HMGR is controlled at transcriptional and posttranslational levels in response to many developmental and environmental signals such as phytohormones, calcium, calmodulin, light, wounding, elicitor treatment, and pathogen attack. Protein degradation, inhibition, or activation by calcium, and phosphorylation at a conserved site of the catalytic domain are mechanisms by which plant HMGR is posttranslationally modulated) [Campos 2014]
Localisation in Arachis hypogaea / Sinapis alba: endoplasmic reticulum membrane [Campos 2014]
Source tissue in Arachis hypogaea / Sinapis alba: seedling (green) [Campos 2014]
Post-translational modification in Arachis hypogaea / Sinapis alba: protein degradation, inhibition, or activation by calcium, and phosphorylation at a conserved site of the catalytic domain are mechanisms by which plant enzyme HMGR is posttranslationally modulated [Campos 2014]; phosphoprotein (phosphorylation at a conserved site of the catalytic domain of enzyme HMGR) [Campos 2014]
Subunits in Arachis hypogaea / Sinapis alba: x * 63000-70000 [Campos 2014]
pH optimum in Arachis hypogaea / Sinapis alba: 7.2 (assay at) [Campos 2014]
Temperature optimum in Arachis hypogaea / Sinapis alba: 37 °C (assay at) [Campos 2014]
Oxidation stability in Arachis hypogaea / Sinapis alba: the catalytic activity of plant HMGR depends on free thiol groups and a reducing agent is used to protect their reduced state. DTT is better than 2-mercaptoethanol or glutathione for this purpose [Campos 2014]
Names used in Arachis hypogaea / Sinapis alba: 3-hydroxy-3-methylglutaryl CoA reductase [Campos 2014]; HMGR [Campos 2014]

Protein in Artemisia annua / Cannabis sativa / Nicotiana benthamiana / Spinacia oleracea / Stevia rebaudiana / Vigna radiata var. radiata: studied in [Campos 2014]
Natural substrates and products in Artemisia annua / Cannabis sativa / Nicotiana benthamiana / Spinacia oleracea / Stevia rebaudiana / Vigna radiata var. radiata: (R)-mevalonate + CoA + 2 NADP+ <=> (S)-3-hydroxy-3-methylglutaryl-CoA + 2 NADPH + 2 H+ [Campos 2014]; (S)-3-hydroxy-3-methylglutaryl-CoA + 2 NADPH + 2 H+ <=> (R)-mevalonate + CoA + 2 NADP+ [Campos 2014]
Substrates and products in Artemisia annua / Cannabis sativa / Nicotiana benthamiana / Spinacia oleracea / Stevia rebaudiana / Vigna radiata var. radiata: assay method development: the eukaryotic enzyme HMGR catalyzes the stereospecific NADPH-dependent reductive deacylation of (3S)-HMG-CoA to (3R)-mevalonic acid. The HMGR assay reaction product is subsequently converted to mevalonolactone by heating in acid medium. The heat treatment also hydrolyses (S)-3-hydroxy-3-methylglutaryl-CoA to free hydroxy-3-methylglutaric acid and CoASH, analysis by TLC [Campos 2014]
Cofactors in Artemisia annua / Cannabis sativa / Nicotiana benthamiana / Spinacia oleracea / Stevia rebaudiana / Vigna radiata var. radiata: NADP+ [Campos 2014]; NADPH [Campos 2014]
Metals and ions in Artemisia annua / Cannabis sativa / Nicotiana benthamiana / Spinacia oleracea / Stevia rebaudiana / Vigna radiata var. radiata: Ca2+ (activates) [Campos 2014]
Activators (+) in Artemisia annua / Cannabis sativa / Nicotiana benthamiana / Spinacia oleracea / Stevia rebaudiana / Vigna radiata var. radiata: DTT [Campos 2014]
Function in Artemisia annua / Cannabis sativa / Nicotiana benthamiana / Spinacia oleracea / Stevia rebaudiana / Vigna radiata var. radiata: evolution (not only the sequence of the catalytic domain of enzyme HMGR but also its quaternary structure is conserved in high eukaryotes. HMGR is encoded by a multigene family) [Campos 2014]; metabolism (HMG-CoA reductase (HMGR) catalyzes the first committed step of the mevalonate pathway for isoprenoid biosynthesis, consisting in the NADPH-mediated reductive deacylation of HMG-CoA to mevalonic acid. The enzyme exerts a key regulatory role on the flux of the mevalonate pathway in all eukaryotes) [Campos 2014]; physiological function (in plants, the enzyme is critical not only for normal growth and development but also for the adaptation to diverse challenging conditions. Plant HMGR is controlled at transcriptional and posttranslational levels in response to many developmental and environmental signals such as phytohormones, calcium, calmodulin, light, wounding, elicitor treatment, and pathogen attack. Protein degradation, inhibition, or activation by calcium, and phosphorylation at a conserved site of the catalytic domain are mechanisms by which plant HMGR is posttranslationally modulated) [Campos 2014]
Localisation in Artemisia annua / Cannabis sativa / Nicotiana benthamiana / Spinacia oleracea / Stevia rebaudiana / Vigna radiata var. radiata: endoplasmic reticulum membrane [Campos 2014]
Source tissue in Artemisia annua / Cannabis sativa / Nicotiana benthamiana / Spinacia oleracea / Stevia rebaudiana / Vigna radiata var. radiata: leaf [Campos 2014]
Post-translational modification in Artemisia annua / Cannabis sativa / Nicotiana benthamiana / Spinacia oleracea / Stevia rebaudiana / Vigna radiata var. radiata: protein degradation, inhibition, or activation by calcium, and phosphorylation at a conserved site of the catalytic domain are mechanisms by which plant enzyme HMGR is posttranslationally modulated [Campos 2014]; phosphoprotein (phosphorylation at a conserved site of the catalytic domain of enzyme HMGR) [Campos 2014]
Subunits in Artemisia annua / Cannabis sativa / Nicotiana benthamiana / Spinacia oleracea / Stevia rebaudiana / Vigna radiata var. radiata: x * 63000-70000 [Campos 2014]
pH optimum in Artemisia annua / Cannabis sativa / Nicotiana benthamiana / Spinacia oleracea / Stevia rebaudiana / Vigna radiata var. radiata: 7.2 (assay at) [Campos 2014]
Temperature optimum in Artemisia annua / Cannabis sativa / Nicotiana benthamiana / Spinacia oleracea / Stevia rebaudiana / Vigna radiata var. radiata: 37 °C (assay at) [Campos 2014]
Oxidation stability in Artemisia annua / Cannabis sativa / Nicotiana benthamiana / Spinacia oleracea / Stevia rebaudiana / Vigna radiata var. radiata: the catalytic activity of plant HMGR depends on free thiol groups and a reducing agent is used to protect their reduced state. DTT is better than 2-mercaptoethanol or glutathione for this purpose [Campos 2014]
Names used in Artemisia annua / Cannabis sativa / Nicotiana benthamiana / Spinacia oleracea / Stevia rebaudiana / Vigna radiata var. radiata: 3-hydroxy-3-methylglutaryl CoA reductase [Campos 2014]; HMGR [Campos 2014]

Protein in Brassica napus: studied in [Campos 2014]
Natural substrates and products in Brassica napus: (R)-mevalonate + CoA + 2 NADP+ <=> (S)-3-hydroxy-3-methylglutaryl-CoA + 2 NADPH + 2 H+ [Campos 2014]; (S)-3-hydroxy-3-methylglutaryl-CoA + 2 NADPH + 2 H+ <=> (R)-mevalonate + CoA + 2 NADP+ [Campos 2014]
Substrates and products in Brassica napus: assay method development: the eukaryotic enzyme HMGR catalyzes the stereospecific NADPH-dependent reductive deacylation of (3S)-HMG-CoA to (3R)-mevalonic acid. The HMGR assay reaction product is subsequently converted to mevalonolactone by heating in acid medium. The heat treatment also hydrolyses (S)-3-hydroxy-3-methylglutaryl-CoA to free hydroxy-3-methylglutaric acid and CoASH, analysis by TLC [Campos 2014]
Cofactors in Brassica napus: NADP+ [Campos 2014]; NADPH [Campos 2014]
Metals and ions in Brassica napus: Ca2+ (activates) [Campos 2014]
Activators (+) in Brassica napus: DTT [Campos 2014]
Function in Brassica napus: evolution (not only the sequence of the catalytic domain of enzyme HMGR but also its quaternary structure is conserved in high eukaryotes. HMGR is encoded by a multigene family) [Campos 2014]; metabolism (HMG-CoA reductase (HMGR) catalyzes the first committed step of the mevalonate pathway for isoprenoid biosynthesis, consisting in the NADPH-mediated reductive deacylation of HMG-CoA to mevalonic acid. The enzyme exerts a key regulatory role on the flux of the mevalonate pathway in all eukaryotes) [Campos 2014]; physiological function (in plants, the enzyme is critical not only for normal growth and development but also for the adaptation to diverse challenging conditions. Plant HMGR is controlled at transcriptional and posttranslational levels in response to many developmental and environmental signals such as phytohormones, calcium, calmodulin, light, wounding, elicitor treatment, and pathogen attack. Protein degradation, inhibition, or activation by calcium, and phosphorylation at a conserved site of the catalytic domain are mechanisms by which plant HMGR is posttranslationally modulated) [Campos 2014]
Localisation in Brassica napus: endoplasmic reticulum membrane [Campos 2014]
Source tissue in Brassica napus: seed (developing) [Campos 2014]
Post-translational modification in Brassica napus: protein degradation, inhibition, or activation by calcium, and phosphorylation at a conserved site of the catalytic domain are mechanisms by which plant enzyme HMGR is posttranslationally modulated [Campos 2014]; phosphoprotein (phosphorylation at a conserved site of the catalytic domain of enzyme HMGR) [Campos 2014]
Subunits in Brassica napus: x * 63000-70000 [Campos 2014]
pH optimum in Brassica napus: 7.2 (assay at) [Campos 2014]
Temperature optimum in Brassica napus: 37 °C (assay at) [Campos 2014]
Oxidation stability in Brassica napus: the catalytic activity of plant HMGR depends on free thiol groups and a reducing agent is used to protect their reduced state. DTT is better than 2-mercaptoethanol or glutathione for this purpose [Campos 2014]
Names used in Brassica napus: 3-hydroxy-3-methylglutaryl CoA reductase [Campos 2014]; HMGR [Campos 2014]

Protein in Daucus carota / Dunaliella salina / Ochromonas malhamensis / Pimpinella anisum: studied in [Campos 2014]
Natural substrates and products in Daucus carota / Dunaliella salina / Ochromonas malhamensis / Pimpinella anisum: (R)-mevalonate + CoA + 2 NADP+ <=> (S)-3-hydroxy-3-methylglutaryl-CoA + 2 NADPH + 2 H+ [Campos 2014]; (S)-3-hydroxy-3-methylglutaryl-CoA + 2 NADPH + 2 H+ <=> (R)-mevalonate + CoA + 2 NADP+ [Campos 2014]
Substrates and products in Daucus carota / Dunaliella salina / Ochromonas malhamensis / Pimpinella anisum: assay method development: the eukaryotic enzyme HMGR catalyzes the stereospecific NADPH-dependent reductive deacylation of (3S)-HMG-CoA to (3R)-mevalonic acid. The HMGR assay reaction product is subsequently converted to mevalonolactone by heating in acid medium. The heat treatment also hydrolyses (S)-3-hydroxy-3-methylglutaryl-CoA to free hydroxy-3-methylglutaric acid and CoASH, analysis by TLC [Campos 2014]
Cofactors in Daucus carota / Dunaliella salina / Ochromonas malhamensis / Pimpinella anisum: NADP+ [Campos 2014]; NADPH [Campos 2014]
Metals and ions in Daucus carota / Dunaliella salina / Ochromonas malhamensis / Pimpinella anisum: Ca2+ (activates) [Campos 2014]
Activators (+) in Daucus carota / Dunaliella salina / Ochromonas malhamensis / Pimpinella anisum: DTT [Campos 2014]
Function in Daucus carota / Dunaliella salina / Ochromonas malhamensis / Pimpinella anisum: evolution (not only the sequence of the catalytic domain of enzyme HMGR but also its quaternary structure is conserved in high eukaryotes. HMGR is encoded by a multigene family) [Campos 2014]; metabolism (HMG-CoA reductase (HMGR) catalyzes the first committed step of the mevalonate pathway for isoprenoid biosynthesis, consisting in the NADPH-mediated reductive deacylation of HMG-CoA to mevalonic acid. The enzyme exerts a key regulatory role on the flux of the mevalonate pathway in all eukaryotes) [Campos 2014]; physiological function (in plants, the enzyme is critical not only for normal growth and development but also for the adaptation to diverse challenging conditions. Plant HMGR is controlled at transcriptional and posttranslational levels in response to many developmental and environmental signals such as phytohormones, calcium, calmodulin, light, wounding, elicitor treatment, and pathogen attack. Protein degradation, inhibition, or activation by calcium, and phosphorylation at a conserved site of the catalytic domain are mechanisms by which plant HMGR is posttranslationally modulated) [Campos 2014]
Localisation in Daucus carota / Dunaliella salina / Ochromonas malhamensis / Pimpinella anisum: endoplasmic reticulum membrane [Campos 2014]
Source tissue in Daucus carota / Dunaliella salina / Ochromonas malhamensis / Pimpinella anisum: cell culture [Campos 2014]
Post-translational modification in Daucus carota / Dunaliella salina / Ochromonas malhamensis / Pimpinella anisum: protein degradation, inhibition, or activation by calcium, and phosphorylation at a conserved site of the catalytic domain are mechanisms by which plant enzyme HMGR is posttranslationally modulated [Campos 2014]; phosphoprotein (phosphorylation at a conserved site of the catalytic domain of enzyme HMGR) [Campos 2014]
Subunits in Daucus carota / Dunaliella salina / Ochromonas malhamensis / Pimpinella anisum: x * 63000-70000 [Campos 2014]
pH optimum in Daucus carota / Dunaliella salina / Ochromonas malhamensis / Pimpinella anisum: 7.2 (assay at) [Campos 2014]
Temperature optimum in Daucus carota / Dunaliella salina / Ochromonas malhamensis / Pimpinella anisum: 37 °C (assay at) [Campos 2014]
Oxidation stability in Daucus carota / Dunaliella salina / Ochromonas malhamensis / Pimpinella anisum: the catalytic activity of plant HMGR depends on free thiol groups and a reducing agent is used to protect their reduced state. DTT is better than 2-mercaptoethanol or glutathione for this purpose [Campos 2014]
Names used in Daucus carota / Dunaliella salina / Ochromonas malhamensis / Pimpinella anisum: 3-hydroxy-3-methylglutaryl CoA reductase [Campos 2014]; HMGR [Campos 2014]

Protein in Gossypium barbadense / Gossypium hirsutum: studied in [Campos 2014]
Natural substrates and products in Gossypium barbadense / Gossypium hirsutum: (R)-mevalonate + CoA + 2 NADP+ <=> (S)-3-hydroxy-3-methylglutaryl-CoA + 2 NADPH + 2 H+ [Campos 2014]; (S)-3-hydroxy-3-methylglutaryl-CoA + 2 NADPH + 2 H+ <=> (R)-mevalonate + CoA + 2 NADP+ [Campos 2014]
Substrates and products in Gossypium barbadense / Gossypium hirsutum: assay method development: the eukaryotic enzyme HMGR catalyzes the stereospecific NADPH-dependent reductive deacylation of (3S)-HMG-CoA to (3R)-mevalonic acid. The HMGR assay reaction product is subsequently converted to mevalonolactone by heating in acid medium. The heat treatment also hydrolyses (S)-3-hydroxy-3-methylglutaryl-CoA to free hydroxy-3-methylglutaric acid and CoASH, analysis by TLC [Campos 2014]
Cofactors in Gossypium barbadense / Gossypium hirsutum: NADP+ [Campos 2014]; NADPH [Campos 2014]
Metals and ions in Gossypium barbadense / Gossypium hirsutum: Ca2+ (activates) [Campos 2014]
Activators (+) in Gossypium barbadense / Gossypium hirsutum: DTT [Campos 2014]
Function in Gossypium barbadense / Gossypium hirsutum: evolution (not only the sequence of the catalytic domain of enzyme HMGR but also its quaternary structure is conserved in high eukaryotes. HMGR is encoded by a multigene family) [Campos 2014]; metabolism (HMG-CoA reductase (HMGR) catalyzes the first committed step of the mevalonate pathway for isoprenoid biosynthesis, consisting in the NADPH-mediated reductive deacylation of HMG-CoA to mevalonic acid. The enzyme exerts a key regulatory role on the flux of the mevalonate pathway in all eukaryotes) [Campos 2014]; physiological function (in plants, the enzyme is critical not only for normal growth and development but also for the adaptation to diverse challenging conditions. Plant HMGR is controlled at transcriptional and posttranslational levels in response to many developmental and environmental signals such as phytohormones, calcium, calmodulin, light, wounding, elicitor treatment, and pathogen attack. Protein degradation, inhibition, or activation by calcium, and phosphorylation at a conserved site of the catalytic domain are mechanisms by which plant HMGR is posttranslationally modulated) [Campos 2014]
Localisation in Gossypium barbadense / Gossypium hirsutum: endoplasmic reticulum membrane [Campos 2014]
Source tissue in Gossypium barbadense / Gossypium hirsutum: stele [Campos 2014]
Post-translational modification in Gossypium barbadense / Gossypium hirsutum: protein degradation, inhibition, or activation by calcium, and phosphorylation at a conserved site of the catalytic domain are mechanisms by which plant enzyme HMGR is posttranslationally modulated [Campos 2014]; phosphoprotein (phosphorylation at a conserved site of the catalytic domain of enzyme HMGR) [Campos 2014]
Subunits in Gossypium barbadense / Gossypium hirsutum: x * 63000-70000 [Campos 2014]
pH optimum in Gossypium barbadense / Gossypium hirsutum: 7.2 (assay at) [Campos 2014]
Temperature optimum in Gossypium barbadense / Gossypium hirsutum: 37 °C (assay at) [Campos 2014]
Oxidation stability in Gossypium barbadense / Gossypium hirsutum: the catalytic activity of plant HMGR depends on free thiol groups and a reducing agent is used to protect their reduced state. DTT is better than 2-mercaptoethanol or glutathione for this purpose [Campos 2014]
Names used in Gossypium barbadense / Gossypium hirsutum: 3-hydroxy-3-methylglutaryl CoA reductase [Campos 2014]; HMGR [Campos 2014]

Protein in Helianthus tuberosus: studied in [Campos 2014]
Natural substrates and products in Helianthus tuberosus: (R)-mevalonate + CoA + 2 NADP+ <=> (S)-3-hydroxy-3-methylglutaryl-CoA + 2 NADPH + 2 H+ [Campos 2014]; (S)-3-hydroxy-3-methylglutaryl-CoA + 2 NADPH + 2 H+ <=> (R)-mevalonate + CoA + 2 NADP+ [Campos 2014]
Substrates and products in Helianthus tuberosus: assay method development: the eukaryotic enzyme HMGR catalyzes the stereospecific NADPH-dependent reductive deacylation of (3S)-HMG-CoA to (3R)-mevalonic acid. The HMGR assay reaction product is subsequently converted to mevalonolactone by heating in acid medium. The heat treatment also hydrolyses (S)-3-hydroxy-3-methylglutaryl-CoA to free hydroxy-3-methylglutaric acid and CoASH, analysis by TLC [Campos 2014]
Cofactors in Helianthus tuberosus: NADP+ [Campos 2014]; NADPH [Campos 2014]
Metals and ions in Helianthus tuberosus: Ca2+ (activates) [Campos 2014]
Activators (+) in Helianthus tuberosus: DTT [Campos 2014]
Function in Helianthus tuberosus: evolution (not only the sequence of the catalytic domain of enzyme HMGR but also its quaternary structure is conserved in high eukaryotes. HMGR is encoded by a multigene family) [Campos 2014]; metabolism (HMG-CoA reductase (HMGR) catalyzes the first committed step of the mevalonate pathway for isoprenoid biosynthesis, consisting in the NADPH-mediated reductive deacylation of HMG-CoA to mevalonic acid. The enzyme exerts a key regulatory role on the flux of the mevalonate pathway in all eukaryotes) [Campos 2014]; physiological function (in plants, the enzyme is critical not only for normal growth and development but also for the adaptation to diverse challenging conditions. Plant HMGR is controlled at transcriptional and posttranslational levels in response to many developmental and environmental signals such as phytohormones, calcium, calmodulin, light, wounding, elicitor treatment, and pathogen attack. Protein degradation, inhibition, or activation by calcium, and phosphorylation at a conserved site of the catalytic domain are mechanisms by which plant HMGR is posttranslationally modulated) [Campos 2014]
Localisation in Helianthus tuberosus: endoplasmic reticulum membrane [Campos 2014]
Source tissue in Helianthus tuberosus: tuber (explants) [Campos 2014]
Post-translational modification in Helianthus tuberosus: protein degradation, inhibition, or activation by calcium, and phosphorylation at a conserved site of the catalytic domain are mechanisms by which plant enzyme HMGR is posttranslationally modulated [Campos 2014]; phosphoprotein (phosphorylation at a conserved site of the catalytic domain of enzyme HMGR) [Campos 2014]
Subunits in Helianthus tuberosus: x * 63000-70000 [Campos 2014]
pH optimum in Helianthus tuberosus: 7.2 (assay at) [Campos 2014]
Temperature optimum in Helianthus tuberosus: 37 °C (assay at) [Campos 2014]
Oxidation stability in Helianthus tuberosus: the catalytic activity of plant HMGR depends on free thiol groups and a reducing agent is used to protect their reduced state. DTT is better than 2-mercaptoethanol or glutathione for this purpose [Campos 2014]
Names used in Helianthus tuberosus: 3-hydroxy-3-methylglutaryl CoA reductase [Campos 2014]; HMGR [Campos 2014]

References:
[Campos 2014] Campos, N.; Arro, M.; Ferrer, A.; Boronat, A. Determination of 3-hydroxy-3-methylglutaryl CoA reductase activity in plants (2014), Methods Mol. Biol., 1153, 21-40.